Reaction: H2O + Adenylyl-3',5'-cytidine <-> CMP + Adenosine (SABIO-RK)

Lactobacillus acidophilus: phosphodiesterase I (EC 3.1.4.1).
  - Adenylyl-3',5'-cytidine + H2O => CMP + Adenosine; rate law Michaelis-Menten; pH 7.9, 37 °C; Km(Adenylyl-3',5'-cytidine) 0.0028 M, concentration(Adenylyl-3',5'-cytidine) 0 to 0.001 M, Vmax 0.002667 mol s^-1 g^-1